Caption: The metabolic pathway of the transformation of glutamate to GABA via the glutamate decarboxylase enzyme and vitamin B6.
Paper: The Aging GABAergic System and Its Nutritional Support. Demetra J. Mills. J Nutr Metab. 2021;2021:6655064. PMC8093074, F3
Pathway figure: Metabolic pathway of the transformation of glutamate to GABA via the glutamate decarboxylase enzyme and vitamin B6
